C1d-C5a:C3b-*:C1a+C1a+O1a-C1a+C1a+O5a
KEGG reaction class RC00546 (atom-type changes at the reaction centre, the different atoms and the matched atoms)

[Substrate-product pairs]
* Acetone / Acetone cyanohydrin

[Reactions]
* Acetone cyanohydrin <=> Hydrogen cyanide + Acetone (R01553)

[Orthologs]
* (S)-hydroxynitrile lyase [EC:4.1.2.47] (K13033)
* aliphatic (R)-hydroxynitrile lyase [EC:4.1.2.46] (K14577)
